GMP biosynthesis in Bacillus cereus (strain ATCC 14579 / DSM 31 / CCUG 7414 / JCM 2152 / NBRC 15305 / NCIMB 9373 / NCTC 2599 / NRRL B-3711)

Class: Purine metabolism

Sub-pathway: GMP from XMP (L-Gln route)
Step 1 of 1: GMP synthase [glutamine-hydrolyzing], gene guaA (BC_0296), UniProt Q81IS3, EC 6.3.5.2
  XMP + L-glutamine + ATP + H2O = GMP + L-glutamate + AMP + diphosphate + 2 H(+) [RHEA:11680]
  Evidence for the pathway: by sequence model
